FAD biosynthesis in Mycoplasmoides gallisepticum (strain R(low / passage 15 / clone 2)) (Mycoplasma gallisepticum)

Class: Cofactor biosynthesis

Sub-pathway: FAD from FMN
Step 1 of 1: Trifunctional protein RibF/MnmA, gene ribF/mnmA (MYCGA1200), UniProt Q7NBZ0, EC 2.7.7.2, 2.7.1.26, 2.8.1.13
  riboflavin + ATP = FMN + ADP + H(+) [RHEA:14357]
  FMN + ATP + H(+) = FAD + diphosphate [RHEA:17237]
  S-sulfanyl-L-cysteinyl-[protein] + uridine(34) in tRNA + AH2 + ATP = 2-thiouridine(34) in tRNA + L-cysteinyl-[protein] + A + AMP + diphosphate + H(+) [RHEA:47032]
  Location: Cytoplasm
  Function: Involved in FAD and FMN biosynthesis.
  Function: Catalyzes the 2-thiolation of uridine at the wobble position (U34) of tRNA, leading to the formation of s(2)U34.
